A KEGG ortholog group

Functional classification:
- KEGG Orthology (KO) > Brite Hierarchies > Protein families: genetic information processing > Transfer RNA biogenesis
- Enzymes > 3. Hydrolases > 3.1  Acting on ester bonds > 3.1.26  Endoribonucleases producing 5'-phosphomonoesters > 3.1.26.5  ribonuclease P
- Transfer RNA biogenesis > Eukaryotic type > 5'processing factors > Ribonucrease P

The ortholog described above: ribonuclease P protein subunit RPR2
KEGG ortholog K03540
Symbol: RPR2, RPP21
EC: 3.1.26.5

Genes in model organisms:
- Homo sapiens (human): RPP21
- Mus musculus (house mouse): Rpp21
- Drosophila melanogaster (fruit fly): Rpp21
- Saccharomyces cerevisiae (budding yeast): RPR2
- Rattus norvegicus (rat): Rpp21
- Danio rerio (zebrafish): rpp21
- Schizosaccharomyces pombe (fission yeast): rpr2

Cross-references:
- COG: COG2023
- GO: 0004526

References:
- Esakova O and Krasilnikov AS. Of proteins and RNA: the RNase P/MRP family. RNA 16:1725-47 (2010) doi:10.1261/rna.2214510
